Organism: Homo sapiens
Source: TRRUST v2
Content: regulatory links found by sentence-based text mining and checked by hand

Repressed targets (1):
- TCF4 (transcription factor 4): PMID 15928669

Transcription factor: HOXB13 (homeobox B13)
